Relations of Homo sapiens LINC02369 in Comparative Toxicogenomics Database, through Pathway Commons

LINC02369 is affected by sodium arsenite [PMID 29301061].